Wdr82 (MGI:MGI:1924555)
GO-CAM causal activity model. Organism: Mus musculus.

Annotated activities:
- Wdr82 has chromatin binding [direct assay: PMID 22252316]
Other statements:
- Wdr82 (located in nucleus (part of 4-8 cell stage embryo)) [direct assay: PMID 21123813]
- Wdr82 (located in nucleus (part of compacted morula)) [direct assay: PMID 21123813]